Pathway: methylamine degradation
Organism: Paracoccus versutus (Thiobacillus versutus)

Class: One-carbon metabolism

Member: Amicyanin, gene mauC, UniProt P22365
  Cofactors: Cu cation
  Location: Periplasm
  Function: Primary acceptor of electrons from methylamine dehydrogenase. Passes those electrons on either a soluble cytochrome c or to pseudoazurin.
Member: Methylamine utilization protein MauD, gene mauD, UniProt Q56461
  Location: Membrane; Single-pass membrane protein
  Function: May be specifically involved in the processing, transport, and/or maturation of the MADH beta-subunit.
Member: Methylamine utilization protein MauE, gene mauE, UniProt Q56460
  Location: Cell membrane; Multi-pass membrane protein
  Function: May be specifically involved in the processing, transport, and/or maturation of the MADH beta-subunit.
Member: Methylamine utilization protein MauF, gene mauF, UniProt Q56463
  Location: Cell membrane; Multi-pass membrane protein
Member: Methylamine utilization protein MauJ, gene mauJ, UniProt Q56464

Sub-pathway: formaldehyde from methylamine
Step 1 of 1: Methylamine dehydrogenase light chain, gene mauA, UniProt P22641, EC 1.4.9.1
  2 oxidized [amicyanin] + methylamine + H2O = 2 reduced [amicyanin] + formaldehyde + NH4(+) + 2 H(+) [RHEA:30207]
  Cofactors: tryptophan tryptophylquinone residue
  Location: Periplasm
